# PNPLA5, patatin-like phospholipase domain containing 5 (Homo sapiens)

Lipid-related gene in the LIPID MAPS Proteome Database (LMP006628). Gene ID 150379. UniProt Q7Z6Z6.

Synonyms: GS2L; dJ388M5; dJ388M5.4
Alternate names: patatin-like phospholipase domain-containing protein 5; GS2-like protein
Map Location: 22q13.31
EC Number: 3.1.1.-
Summary: This gene is a member of the patatin-like phospholipase family; its encoded protein has been shown to inhibit transacylation. Multiple transcript variants encoding different isoforms have been found for this gene.[provided by RefSeq, Apr 2010]
Function: Lipid hydrolase.
Similarity: Contains 1 patatin domain.
Tissue Specificity: Expressed in brain and pituitary gland.
GO function: hydrolase activity (IEA)
GO process: lipid catabolic process (IEA)
Domains: Acyl transferase/acyl hydrolase/lysophospholipase; Patatin/Phospholipase A2-related